MNXR157802: Metabolism (Formation/Degradation) of GluArgLeu

Reaction: L-leucine + L-arginine + L-glutamate = Glutaminyl-Arginyl-Leucine + 2 H2O
Mass and charge balanced.
Compounds:
- L-leucine (MNXM1106761; chebi:57427), C6H13NO2, charge 0, SMILES CC(C)C[C@H]([NH3+])C(=O)[O-]
- L-arginine (MNXM739527; chebi:32682), C6H15N4O2, charge 1, SMILES NC(=[NH2+])NCCC[C@H]([NH3+])C(=O)[O-]
- L-glutamate (MNXM741173; chebi:29985), C5H8NO4, charge -1, SMILES [NH3+][C@@H](CCC(=O)[O-])C(=O)[O-]
- Glutaminyl-Arginyl-Leucine (MNXM744713; biggM:gluargleu), C17H32N6O6, charge 0, SMILES CC(C)C[C@@H](NC(=O)[C@H](CCCNC(N)=[NH2+])NC(=O)[C@H](N)CCC(=O)[O-])C(=O)O
- H2O (WATER; mnx:WATER), H2O, charge 0, SMILES [H]O[H]

The same reaction in each source database:
- BiGG GLUARGLEUr (Metabolism (Formation/Degradation) of GluArgLeu): L-Arginine + L-Glutamate + L-Leucine = 2 H2O H2O + Glutaminyl-Arginyl-Leucine
